Pathway figure: Specificity in SUMO signalling and conjugation
Paper: Modification with SUMO. Alexis Verger, et al. EMBO Rep. 2003 Feb;4(2):137-142. PMC1315836, F1

Caption: Specificity in SUMO signalling and conjugation. (A) Signalling functions of SUMO. Some of the known functions of sumoylation are indicated with respect to transcriptional regulation. (B) The SUMO conjugating pathway. SUMO is synthesized as a precursor and processed by hydrolases to make the carboxy-terminal double-glycine motif available for conjugation (vertical arrow). It is subsequently conjugated to proteins by means of E1 activating (SAE1(AOS1)/SAE2(UBA2)), E2 conjugating (Ubc9) and E3 ligating enzymes (PIAS family or RanBP2, not shown). The E3-like proteins might serve to increase the affinity between Ubc9 (E2) and the substrates by bringing them into close proximity in catalytically favourable orientations, allowing sumoylation to occur at a maximal rate. The resulting isopeptide bond is stable and its disruption requires a desumoylating enzyme. PML, promyelocytic leukaemia protein.
